adenosine 3'-phosphate-5'-phosphate
Rattus norvegicus, Comparative Toxicogenomics Database, MeSH C010840

Interactions in context:
- Glutathione Disulfide affects the reaction [adenosine 3'-phosphate-5'-phosphate binds to SULT1A1 protein] (PMID 21130751)
- Glutathione Disulfide affects the reaction [Polychlorinated Biphenyls analog affects the reaction [adenosine 3'-phosphate-5'-phosphate binds to SULT1A1 protein]] (PMID 21130751)
- Polychlorinated Biphenyls analog affects the reaction [adenosine 3'-phosphate-5'-phosphate binds to SULT1A1 protein] (PMID 21130751)
